Ondansetron
Rattus norvegicus, Comparative Toxicogenomics Database, MeSH D017294

Ondansetron binds to protein:
- Htr3a (PMID 12130853)

Interactions in context:
- Ondansetron inhibits the reaction [Cisplatin results in increased expression of ACE protein] (PMID 38437957)
- Ondansetron inhibits the reaction [Cisplatin results in increased expression of CASP1 protein] (PMID 38437957)
- Ondansetron inhibits the reaction [Cisplatin results in increased cleavage of CASP3 protein] (PMID 38437957)
- Ondansetron inhibits the reaction [Cocaine results in increased phosphorylation of GRIA1 protein] (PMID 16794574)
- Ondansetron inhibits the reaction [Cocaine results in decreased phosphorylation of GRIN2B protein] (PMID 16794574)
- Ondansetron inhibits the reaction [Cocaine results in increased expression of GRIN2B protein] (PMID 16794574)
- Ondansetron binds to and results in decreased activity of HTR3A protein (PMID 17201744)
- Ondansetron inhibits the reaction [Cisplatin results in increased expression of IL1B protein] (PMID 38437957)
- Ondansetron inhibits the reaction [Fluoxetine results in increased expression of L1CAM protein] (PMID 16900104)
- Ondansetron inhibits the reaction [Cisplatin results in increased expression of NLRP3 protein] (PMID 38437957)
- Ondansetron inhibits the reaction [Cisplatin results in increased expression of SLC31A1 protein] (PMID 38437957)
- Ondansetron inhibits the reaction [Cisplatin results in increased expression of TLR4 protein] (PMID 38437957)
- Ondansetron inhibits the reaction [Cisplatin results in increased expression of TNF protein] (PMID 38437957)

Effects on cell and tissue processes:
- Ondansetron inhibits the reaction [[Cisplatin affects acetylcholine metabolic process] which results in decreased abundance of Acetylcholine], in CA3 Region, Hippocampal (PMID 38437957)
- Ondansetron inhibits the reaction [Cisplatin results in decreased exploration behavior] (PMID 38437957)
- Ondansetron inhibits the reaction [Cisplatin results in increased glial cell migration], in CA3 Region, Hippocampal (PMID 38437957)
- Ondansetron inhibits the reaction [Cisplatin results in decreased grooming behavior] (PMID 38437957)
- Ondansetron inhibits the reaction [Cisplatin results in decreased locomotion involved in locomotory behavior] (PMID 38437957)
- Ondansetron results in increased negative regulation of delayed rectifier potassium channel activity, in Heart (PMID 30149139)
